propanoate:CoA ligase (AMP-forming)
KEGG reaction R00925

Equation:
ATP + Propanoate + CoA <=> AMP + Diphosphate + Propanoyl-CoA

Compounds:
* ATP (C00002, C10H16N5O13P3)
* CoA (C00010, C21H36N7O16P3S)
* Diphosphate (C00013, H4P2O7)
* AMP (C00020, C10H14N5O7P)
* Propanoyl-CoA (C00100, C24H40N7O17P3S)
* Propanoate (C00163, C3H6O2)

Substrate-product pairs:
* CoA / Propanoyl-CoA (RC00004)
* Propanoyl-CoA / Propanoate (RC00014)

Pathways:
* Metabolic pathways (map01100)

Enzymes:
* acetate---CoA ligase (EC 6.2.1.1)
* propionate---CoA ligase (EC 6.2.1.17)

Orthologs:
* acetyl-CoA synthetase (ACSS1_2, acs, K01895): human ACSS2, ACSS1; budding yeast ACS1, ACS2; Arabidopsis ACS; E. coli acs
* propionyl-CoA synthetase (ACSS3, prpE, K01908): human ACSS3; E. coli prpE

Comment:
* two-step reaction (see R01354+R00926)

Cross-references:
* RHEA: 20376
